# Colorectal cancer - Homo sapiens (human)
KEGG pathway hsa05210
Organism: Homo sapiens (human) (Eukaryotes > Animals > Mammals > Primates)
Class: Human Diseases > Cancer: specific types

Colorectal cancer (CRC) is the second largest cause of cancer-related deaths in Western countries. CRC arises from the colorectal epithelium as a result of the accumulation of genetic alterations in defined oncogenes and tumour suppressor genes (TSG). Two major mechanisms of genomic instability have been identified in sporadic CRC progression. The first, known as chromosomal instability (CIN), results from a series of genetic changes that involve the activation of oncogenes such as K-ras and inactivation of TSG such as p53, DCC/Smad4, and APC. The second, known as microsatellite instability (MSI), results from inactivation of the DNA mismatch repair genes MLH1 and/or MSH2 by hypermethylation of their promoter, and secondary mutation of genes with coding microsatellites, such as transforming growth factor receptor II (TGF-RII) and BAX. Hereditary syndromes have germline mutations in specific genes (mutation in the tumour suppressor gene APC on chromosome 5q in FAP, mutated DNA mismatch repair genes in HNPCC).

Interactions and regulation:
Key: -> activation, -| inhibition, => induced expression, =| repressed expression, --- binding, -+- dissociation, ..> indirect effect, -/- lost interaction, ... state change.
GSK3B -/- CTNNB1
CTNNB1 -> LEF1 group (LEF1, TCF7, TCF7L2, TCF7L1)
LEF1 group => BIRC5; MYC; CCND1
KRAS -> PIK3CA group (PIK3CA, PIK3CB, PIK3CD, PIK3R1, PIK3R2, PIK3R3, P3R3URF-PIK3R3); ARAF/RAF1/BRAF; RALGDS
PIK3CA group -> AKT3/AKT1/AKT2
AKT3/AKT1/AKT2 phosphorylates GSK3B, BAD and CASP9
ARAF/RAF1/BRAF phosphorylates MAP2K1/MAP2K2
MAP2K1/MAP2K2 phosphorylates MAPK1/MAPK3
MAPK1/MAPK3 phosphorylates JUN, FOS and MYC
MYC => CCND1
FOS => CCND1
JUN => CCND1
RALGDS -> RALA/RALB
RALA/RALB -> RHOA group (RHOA, RAC1, RAC2, RAC3)
RHOA group -> MAPK8/MAPK9/MAPK10
the complex of TGFBR1 + TGFBR2 -/- SMAD2/SMAD3
SMAD2/SMAD3 --- SMAD4
CASP3 -> DCC
DCC -/- the complex of CASP9 + APPL1
the complex of CASP9 + APPL1 -/- CASP3
BAX -| BCL2
EGF -> EGFR
EGFR -> GRB2
EGFR -> PIK3CA group (indirect effect)
GRB2 -> SOS1/SOS2
SOS1/SOS2 -> HRAS/KRAS/NRAS
HRAS/KRAS/NRAS -> ARAF/RAF1/BRAF
ARAF/RAF1/BRAF -> MAP2K1/MAP2K2 (phosphorylation)
MAP2K1/MAP2K2 -> MAPK1/MAPK3 (phosphorylation)
PIK3CA group -> Phosphatidylinositol-3,4,5-trisphosphate
Phosphatidylinositol-3,4,5-trisphosphate -> AKT3/AKT1/AKT2
AKT3/AKT1/AKT2 -> MTOR
MTOR -> RPS6KB1/RPS6KB2
PMAIP1 -| BCL2
BCL2L11 -| BCL2
BAD -| BCL2
BBC3 -| BCL2
TP53 -/- CDKN1A; GADD45G/GADD45A/GADD45B; BAX; BAK1; DDB2; POLK
TGFA -> EGFR
EREG -> EGFR
AREG -> EGFR

Genes:
AKT3 (10000): AKT serine/threonine kinase 3 [K04456; EC 2.7.11.1]
BCL2L11 (10018): BCL2 like 11 [K16341]
CDKN1A (1026): cyclin dependent kinase inhibitor 1A [K06625]
APC2 (10297): APC regulator of Wnt signaling pathway 2 [K02085]
GADD45G (10912): growth arrest and DNA damage inducible gamma [K04402]
P3R3URF-PIK3R3 (110117499): P3R3URF-PIK3R3 readthrough [K02649]
CTNNB1 (1499): catenin beta 1 [K02105]
DCC (1630): DCC netrin 1 receptor [K06765]
DDB2 (1643): damage specific DNA binding protein 2 [K10140]
GADD45A (1647): growth arrest and DNA damage inducible alpha [K04402]
EGF (1950): epidermal growth factor [K04357]
EGFR (1956): epidermal growth factor receptor [K04361; EC 2.7.10.1]
EREG (2069): epiregulin [K09784]
AKT1 (207): AKT serine/threonine kinase 1 [K04456; EC 2.7.11.1]
AKT2 (208): AKT serine/threonine kinase 2 [K04456; EC 2.7.11.1]
FOS (2353): Fos proto-oncogene, AP-1 transcription factor subunit [K04379]
MTOR (2475): mechanistic target of rapamycin kinase [K07203; EC 2.7.11.1]
APPL1 (26060): adaptor protein, phosphotyrosine interacting with PH domain and leucine zipper 1 [K08733]
BBC3 (27113): BCL2 binding component 3 [K10132]
GRB2 (2885): growth factor receptor bound protein 2 [K04364]
GSK3B (2932): glycogen synthase kinase 3 beta [K03083; EC 2.7.11.26]
MSH6 (2956): mutS homolog 6 [K08737]
APC (324): APC regulator of Wnt signaling pathway [K02085]
HRAS (3265): HRas proto-oncogene, GTPase [K02833]
BIRC5 (332): baculoviral IAP repeat containing 5 [K08731]
ARAF (369): A-Raf proto-oncogene, serine/threonine kinase [K08845; EC 2.7.11.1]
JUN (3725): Jun proto-oncogene, AP-1 transcription factor subunit [K04448]
AREG (374): amphiregulin [K09782]
KRAS (3845): KRAS proto-oncogene, GTPase [K07827]
RHOA (387): ras homolog family member A [K04513]
SMAD2 (4087): SMAD family member 2 [K04500]
SMAD3 (4088): SMAD family member 3 [K04500, K23605]
SMAD4 (4089): SMAD family member 4 [K04501]
MLH1 (4292): mutL homolog 1 [K08734]
MSH2 (4436): mutS homolog 2 [K08735]
MSH3 (4437): mutS homolog 3 [K08736]
MYC (4609): MYC proto-oncogene, bHLH transcription factor [K04377]
GADD45B (4616): growth arrest and DNA damage inducible beta [K04402]
NRAS (4893): NRAS proto-oncogene, GTPase [K07828]
LEF1 (51176): lymphoid enhancer binding factor 1 [K04492]
POLK (51426): DNA polymerase kappa [K03511; EC 2.7.7.7]
PIK3CA (5290): phosphatidylinositol-4,5-bisphosphate 3-kinase catalytic subunit alpha [K00922; EC 2.7.1.153]
PIK3CB (5291): phosphatidylinositol-4,5-bisphosphate 3-kinase catalytic subunit beta [K00922; EC 2.7.1.153]
PIK3CD (5293): phosphatidylinositol-4,5-bisphosphate 3-kinase catalytic subunit delta [K00922; EC 2.7.1.153]
PIK3R1 (5295): phosphoinositide-3-kinase regulatory subunit 1 [K02649]
PIK3R2 (5296): phosphoinositide-3-kinase regulatory subunit 2 [K02649]
PMAIP1 (5366): phorbol-12-myristate-13-acetate-induced protein 1 [K10131]
CYCS (54205): cytochrome c, somatic [K08738]
MAPK1 (5594): mitogen-activated protein kinase 1 [K04371; EC 2.7.11.24]
MAPK3 (5595): mitogen-activated protein kinase 3 [K04371; EC 2.7.11.24]
MAPK8 (5599): mitogen-activated protein kinase 8 [K04440; EC 2.7.11.24]
MAPK9 (5601): mitogen-activated protein kinase 9 [K04440; EC 2.7.11.24]
MAPK10 (5602): mitogen-activated protein kinase 10 [K04440; EC 2.7.11.24]
MAP2K1 (5604): mitogen-activated protein kinase kinase 1 [K04368; EC 2.7.12.2]
MAP2K2 (5605): mitogen-activated protein kinase kinase 2 [K04369; EC 2.7.12.2]
BAD (572): BCL2 associated agonist of cell death [K02158]
BAK1 (578): BCL2 antagonist/killer 1 [K14021]
BAX (581): BCL2 associated X, apoptosis regulator [K02159]
RAC1 (5879): Rac family small GTPase 1 [K04392]
RAC2 (5880): Rac family small GTPase 2 [K07860]
RAC3 (5881): Rac family small GTPase 3 [K07861]
RAF1 (5894): Raf-1 proto-oncogene, serine/threonine kinase [K04366; EC 2.7.11.1]
RALA (5898): RAS like proto-oncogene A [K07834]
RALB (5899): RAS like proto-oncogene B [K07835]
RALGDS (5900): ral guanine nucleotide dissociation stimulator [K08732]
CCND1 (595): cyclin D1 [K04503]
BCL2 (596): BCL2 apoptosis regulator [K02161]
RPS6KB1 (6198): ribosomal protein S6 kinase B1 [K04688; EC 2.7.11.1]
RPS6KB2 (6199): ribosomal protein S6 kinase B2 [K04688; EC 2.7.11.1]
SOS1 (6654): SOS Ras/Rac guanine nucleotide exchange factor 1 [K03099]
SOS2 (6655): SOS Ras/Rho guanine nucleotide exchange factor 2 [K03099]
BRAF (673): B-Raf proto-oncogene, serine/threonine kinase [K04365; EC 2.7.11.1]
TCF7 (6932): transcription factor 7 [K02620]
TCF7L2 (6934): transcription factor 7 like 2 [K04491]
TGFA (7039): transforming growth factor alpha [K08774]
TGFB1 (7040): transforming growth factor beta 1 [K13375]
TGFB2 (7042): transforming growth factor beta 2 [K13376]
TGFB3 (7043): transforming growth factor beta 3 [K13377]
TGFBR1 (7046): transforming growth factor beta receptor 1 [K04674; EC 2.7.11.30]
TGFBR2 (7048): transforming growth factor beta receptor 2 [K04388; EC 2.7.11.30]
TP53 (7157): tumor protein p53 [K04451]
AXIN1 (8312): axin 1 [K02157]
AXIN2 (8313): axin 2 [K04385]
TCF7L1 (83439): transcription factor 7 like 1 [K04490]
CASP3 (836): caspase 3 [K02187; EC 3.4.22.56]
CASP9 (842): caspase 9 [K04399; EC 3.4.22.62]
PIK3R3 (8503): phosphoinositide-3-kinase regulatory subunit 3 [K02649]

Compounds on the reference map, across all species:
Phosphatidylinositol-3,4,5-trisphosphate

Network elements:
Mutation-activated KRAS/NRAS to ERK signaling pathway (N00012): (KRAS*,NRAS*) -> RAF -> MEK -> ERK -> CCND1
Mutation-activated KRAS/NRAS to PI3K signaling pathway (N00032): (KRAS*,NRAS*) -> PI3K -> PIP3 -> AKT -| BAD
EGFR-overexpression to RAS-ERK signaling pathway (N00041): EGFR* -> GRB2 -> SOS -> RAS -> RAF -> MEK -> ERK
EGFR-overexpression to PI3K signaling pathway (N00042): EGFR* -> PI3K -> PIP3 -> AKT -> MTOR -> S6K
Mutation-inactivated APC to Wnt signaling pathway (N00057): (GSK3B+AXIN) // APC* // CTNNB1 -> TCF/LEF => (BIRC5,MYC,CCND1)
Mutation-activated CTNNB1 to Wnt signaling pathway (N00058): (GSK3B+AXIN+APC) // CTNNB1* -> TCF/LEF => (BIRC5,MYC,CCND1)
Mutation-inactivated TGFBR2 to TGF-beta signaling pathway (N00064): (TGFBR2*+TGFBR1) // (SMAD2,SMAD3)
Mutation-inactivated SMAD2 to TGF-beta signaling pathway (N00065): (TGFBR2+TGFBR1) // (SMAD2*,SMAD3)
Mutation-inactivated BAX to apoptotic pathway (N00099): BAX* // CYCS
Loss of DCC to DCC-apoptotic pathway (N00102): CASP3 // DCC* // (CASP9+APPL1)
Mutation-activated KRAS to RalGDS signaling pathway (N00104): KRAS* -> RALGDS -> RAL
Mutation-inactivated TP53 to transcription (N00115): TP53* // (CDKN1A,GADD45,BAX,BAK1,DDB2,POLK)
TGFA-overexpression to RAS-ERK signaling pathway (N00230): TGFA* -> EGFR -> GRB2 -> SOS -> RAS -> RAF -> MEK -> ERK
TGFA-overexpression to PI3K signaling pathway (N00232): TGFA* -> EGFR -> PI3K -> PIP3 -> AKT
EGF-overexpression to RAS-ERK signaling pathway (N00276): EGF* -> EGFR -> GRB2 -> SOS -> RAS -> RAF -> MEK -> ERK
EREG-overexpression to RAS-ERK signaling pathway (N00278): EREG* -> EGFR -> GRB2 -> SOS -> RAS -> RAF -> MEK -> ERK
AREG-overexpression to RAS-ERK signaling pathway (N00280): AREG* -> EGFR -> GRB2 -> SOS -> RAS -> RAF -> MEK -> ERK
EGF-overexpression to PI3K signaling pathway (N00281): EGF* -> EGFR -> PI3K -> PIP3 -> AKT
EREG-overexpression to PI3K signaling pathway (N00283): EREG* -> EGFR -> PI3K -> PIP3 -> AKT -> S6K
AREG-overexpression to PI3K signaling pathway (N00285): AREG* -> EGFR -> PI3K -> PIP3 -> AKT -> S6K

Diseases:
Colorectal cancer (H00020)

Drugs:
Regorafenib hydrate (JAN); Regorafenib (USAN/INN); Binimetinib (JAN/USAN/INN); Encorafenib (JAN/USAN/INN)

Related pathways:
MAPK signaling pathway; ErbB signaling pathway; Cell cycle; p53 signaling pathway; mTOR signaling pathway; PI3K-Akt signaling pathway; Apoptosis; Wnt signaling pathway; TGF-beta signaling pathway

References:
Grady WM. Genomic instability and colon cancer. Cancer Metastasis Rev 23:11-27 (2004) doi:10.1023/A:1025861527711
Soreide K et al. Microsatellite instability in colorectal cancer. Br J Surg 93:395-406 (2006) doi:10.1002/bjs.5328
Anwar S et al. Hereditary non-polyposis colorectal cancer: an updated review. Eur J Surg Oncol 26:635-45 (2000) doi:10.1053/ejso.2000.0974
Takayama T et al. Colorectal cancer: genetics of development and metastasis. J Gastroenterol 41:185-92 (2006) doi:10.1007/s00535-006-1801-6
Lynch HT and de la Chapelle A. Hereditary colorectal cancer. N Engl J Med 348:919-32 (2003) doi:10.1056/NEJMra012242
Rajagopalan H et al. The significance of unstable chromosomes in colorectal cancer. Nat Rev Cancer 3:695-701 (2003) doi:10.1038/nrc1165
Behrens J. Cadherins and catenins: role in signal transduction and tumor progression. Cancer Metastasis Rev 18:15-30 (1999) doi:10.1023/A:1006200102166
Behrens J. The role of the Wnt signalling pathway in colorectal tumorigenesis. Biochem Soc Trans 33:672-5 (2005) doi:10.1042/BST0330672
Behrens J and Lustig B. The Wnt connection to tumorigenesis. Int J Dev Biol 48:477-87 (2004) doi:10.1387/ijdb.041815jb
Polakis P. The adenomatous polyposis coli (APC) tumor suppressor. Biochim Biophys Acta 1332:F127-47 (1997) PMID:9196022
Janssen KP. Murine models of colorectal cancer: studying the role of oncogenic K-ras. Cell Mol Life Sci 60:495-506 (2003) doi:10.1007/s000180300041
Adjei AA. Blocking oncogenic Ras signaling for cancer therapy. J Natl Cancer Inst 93:1062-74 (2001) doi:10.1093/jnci/93.14.1062
Arakawa H. Netrin-1 and its receptors in tumorigenesis. Nat Rev Cancer 4:978-87 (2004) doi:10.1038/nrc1504
Mehlen P and Fearon ER. Role of the dependence receptor DCC in colorectal cancer pathogenesis. J Clin Oncol 22:3420-8 (2004) doi:10.1200/JCO.2004.02.019
Peltomaki P. DNA mismatch repair and cancer. Mutat Res 488:77-85 (2001) doi:10.1016/S1383-5742(00)00058-2
Li F et al. TGF-beta signaling in colon cancer cells. World J Surg 29:306-11 (2005) doi:10.1007/s00268-004-7813-6
Roman C et al. TGF-beta and colorectal carcinogenesis.
Watson AJ. An overview of apoptosis and the prevention of colorectal cancer. Crit Rev Oncol Hematol 57:107-21 (2006) doi:10.1016/j.critrevonc.2005.06.005
Watson AJ. Apoptosis and colorectal cancer. Gut 53:1701-9 (2004) doi:10.1136/gut.2004.052704
Houlston RS. What we could do now: molecular pathology of colorectal cancer. Mol Pathol 54:206-14 (2001) doi:10.1136/mp.54.4.206
Hector S and Prehn JH. Apoptosis signaling proteins as prognostic biomarkers in colorectal cancer: a review. Biochim Biophys Acta 1795:117-29 (2009) doi:10.1016/j.bbcan.2008.12.002
Karnoub AE and Weinberg RA. Ras oncogenes: split personalities. Nat Rev Mol Cell Biol 9:517-31 (2008) doi:10.1038/nrm2438
Wang D et al. The Crosstalk of PTGS2 and EGF Signaling Pathways in Colorectal Cancer. Cancers (Basel) 3:3894-908 (2011) doi:10.3390/cancers3043894
Dasari A and Messersmith WA. New strategies in colorectal cancer: biomarkers of response to epidermal growth factor receptor monoclonal antibodies and potential therapeutic targets in phosphoinositide 3-kinase and mitogen-activated protein kinase pathways. Clin Cancer Res 16:3811-8 (2010) doi:10.1158/1078-0432.CCR-09-2283
Hutchinson RA et al. Epidermal growth factor receptor immunohistochemistry: new opportunities in metastatic colorectal cancer. J Transl Med 13:217 (2015) doi:10.1186/s12967-015-0531-z
